Pathway figure: Timed Off-Switch for Dynamic Control of Gene Expression in Corynebacterium Glutamicum
Paper: A Timed Off-Switch for Dynamic Control of Gene Expression in Corynebacterium Glutamicum. Daniel Siebert, et al. Front Bioeng Biotechnol. 2021;9:704681. PMC8358305, F1

Caption: (A) Overview of the vanillate and β-oxidative deacetylation pathways, (B, a) the native vanR-vanABK gene cluster, (B, b) the aceE gene under synthetic control of VanR/PvanABK* (in C. glutamicum ΔPaceE::vanR-PvanABK*) and (C) relevant pathways around the pyruvate dehydrogenase complex (PDHC). Black arrows represent pathways or gene products and are dashed if indicating more than one reaction. Flat-headed lines point to inhibition. Blue arrows are genes and green boxes promotor regions. Color gradient of black arrow implies decreasing expression of aceE due to the utilization of phenolic compounds. Dotted lines represent the promotor exchange from PaceE to VanR/PvanABK*. (?) marks that this pathway is only predicted yet. Fcs, feruloyl-CoA synthetase; Ech, enoyl-CoA hydratase/aldolase; Vdh, vanillin dehydrogenase; VanAB, A and B subunits of vanillate demethylase encoded by vanA and vanB; TCA, tricarboxylic acid cycle; VanR, PadR-type repressor encoded by vanR; vanK, gene coding for vanillate transport protein VanK; cg2464 + cg2465, genes coding for hypothetical proteins; aceE, aceF, and lpd, genes coding for E1-, E2- and E3-subunits of pyruvate dehydrogenase complex (PDHC), respectively; PvanABK, promotor region of vanABK and its −10-region-optimized derivative indicated by (*). This figure was adapted and compiled with information from diverse references (Kalinowski et al., ; Merkens et al., ; Brinkrolf et al., ; Chaudhry et al., ; Shen et al., ; Pfeifer-Sancar et al., ; Eikmanns and Blombach, ; Ding et al., ; Morabbi Heravi et al., ; Kallscheuer et al., ; Okai et al., ).
